A compound

## Properties
- Formula: C45H72O12
- Exact mass: 804.5024
- Mol weight: 805.046

The compound described above: Oligomycin B
KEGG compound C11312

## Cross-references
- CAS: 11050-94-5
- PubChem: 13487
- ChEBI: 7751
- PDB-CCD: EFB[PDBj]
- NIKKAJI: J39.563C
